Galactarate degradation in Salmonella dublin (strain CT_02021853)

Class: Carbohydrate acid metabolism

Sub-pathway: D-glycerate from galactarate
Step 2 of 3: 5-keto-4-deoxy-D-glucarate aldolase, gene garL (SeD_A3608), UniProt B5FHY2, EC 4.1.2.20
  5-dehydro-4-deoxy-D-glucarate = 2-hydroxy-3-oxopropanoate + pyruvate [RHEA:27726]
  2-dehydro-3-deoxy-D-glucarate = 2-hydroxy-3-oxopropanoate + pyruvate [RHEA:10268]
  Cofactors: Mg(2+)
  Evidence for the pathway: by sequence model
